Reaction: PMF [side 1] + 5-methylcytosine [side 1] = PMF [side 2] + 5-methylcytosine [side 2]
Mass and charge balanced. Transport between compartments.

The same reaction in each source database:
- BiGG: H+ [cytosol] + 5-Methylcytosine [cytosol] = H+ [periplasm] + 5-Methylcytosine [periplasm]

Names: Cytosine transport in via proton symport periplasm

Source identifiers: BiGG MCSNtpp
MetaNetX MNXR159575
